Organism: Homo sapiens

Regulation collected from pathway and interaction resources:
MYC (Myc proto-oncogene protein) inhibits [this gene product] [SPIKE; PMID 17093053]
AR (Androgen receptor) regulates transcription of [this gene product] [HTRIdb; PMID 20610535]
Binding partners, no direction known: FERRY3 [HINT, IntAct; PMID 26496610, 33961781, 37267906]

Intercellular roles and location: intracellular

Target: PPP1R21
Identifier: Q6ZMI0
Protein name: Protein phosphatase 1 regulatory subunit 21